Organism: Streptomyces griseus subsp. griseus (strain JCM 4626 / CBS 651.72 / NBRC 13350 / KCC S-0626 / ISP 5235)

Sub-pathway: dimethylallyl diphosphate from (2E)-4-hydroxy-3-methylbutenyl diphosphate
Step 1 of 1: 4-hydroxy-3-methylbut-2-enyl diphosphate reductase, gene ispH (SGR_2472), UniProt B1W2D7, EC 1.17.7.4
  isopentenyl diphosphate + 2 oxidized [2Fe-2S]-[ferredoxin] + H2O = (2E)-4-hydroxy-3-methylbut-2-enyl diphosphate + 2 reduced [2Fe-2S]-[ferredoxin] + 2 H(+) [RHEA:24488]
  dimethylallyl diphosphate + 2 oxidized [2Fe-2S]-[ferredoxin] + H2O = (2E)-4-hydroxy-3-methylbut-2-enyl diphosphate + 2 reduced [2Fe-2S]-[ferredoxin] + 2 H(+) [RHEA:24825]
  Cofactors: [4Fe-4S] cluster
  Function: Catalyzes the conversion of 1-hydroxy-2-methyl-2-(E)-butenyl 4-diphosphate (HMBPP) into a mixture of isopentenyl diphosphate (IPP) and dimethylallyl diphosphate (DMAPP). Acts in the terminal step of the DOXP/MEP pathway for isoprenoid precursor biosynthesis.
  Evidence for the pathway: by sequence model

Sub-pathway: dimethylallyl diphosphate from isopentenyl diphosphate
Step 1 of 1: Isopentenyl-diphosphate Delta-isomerase, gene idi (SGR_977), UniProt B1VTW2, EC 5.3.3.2
  isopentenyl diphosphate = dimethylallyl diphosphate [RHEA:23284]
  Cofactors: Mg(2+), Mn(2+)
  Location: Cytoplasm
  Function: Catalyzes the 1,3-allylic rearrangement of the homoallylic substrate isopentenyl (IPP) to its highly electrophilic allylic isomer, dimethylallyl diphosphate (DMAPP).
  Evidence for the pathway: by sequence model

Pathway: dimethylallyl diphosphate biosynthesis (isoprenoid biosynthesis) in Streptomyces griseus subsp. griseus (strain JCM 4626 / CBS 651.72 / NBRC 13350 / KCC S-0626 / ISP 5235).
